EC 2.2.1.5: 2-hydroxy-3-oxoadipate synthase (BRENDA)
Reaction: 2-oxoglutarate + glyoxylate = 2-hydroxy-3-oxoadipate + CO2
Class: Transferases > Transferring aldehyde or ketonic groups > Transketolases and transaldolases
Synonyms: (R)-HOA synthase, 2-hydroxy-3-oxoadipate glyoxylate-lyase (carboxylating), 2-hydroxy-3-oxoadipate synthase, 2-oxoglutarate: glyoxylate carboligase, alpha-ketoglutarate:glyoxylate carboligase, alpha-ketoglutaric-glyoxylic carboligase, carboligase, EC 4.1.3.15, glyoxylate-2-oxoglutarate carboligase, HOA synthase, HOAS, oxoglutarate: glyoxylate carboligase, Rv1248c
KEGG pathways: Glyoxylate and dicarboxylate metabolism

Hirabayashi, T.; Harada, T. Inhibition of the alpha-ketoglutarate dehydrogenase complex from baker's yeast by acetaldehyde and glyoxylate (1972), Agric. Biol. Chem., 36, 1249-1251.
Organisms: Saccharomyces cerevisiae
Substrates and products: 2-oxoglutarate + acetaldehyde -> 5-hydroxy-4-oxohexanoate + CO2; 2-oxoglutarate + glyoxylate -> 2-hydroxy-3-oxohexandioate + CO2
Cofactors: thiamine diphosphate
Localisation: mitochondrion (part of alpha-ketoglutarate dehydrogenase complex)
pH optimum: 7 (enzyme assay at)
Temperature optimum: 30 °C (enzyme assay at)

O'Fallon, J.V.; Brosemer, R.W. Cellular localization of alpha-ketoglutarate: glyoxylate carboligase in rat tissues (1977), Biochim. Biophys. Acta, 499, 321-328.
Organisms: Oryctolagus cuniculus, Rattus norvegicus
Protein: rabbit [Oryctolagus cuniculus]; rat [Rattus norvegicus]
Natural substrates and products: 2-oxoglutarate + glyoxylate -> ? (linked to citric acid cycle) [Rattus norvegicus, Oryctolagus cuniculus]
Substrates and products: 2-oxoglutarate + glyoxylate -> 2-hydroxy-3-oxohexandioate + CO2 [Rattus norvegicus, Oryctolagus cuniculus]
Cofactors: thiamine diphosphate [Rattus norvegicus, Oryctolagus cuniculus]
Localisation: mitochondrion (exclusively) [Rattus norvegicus, Oryctolagus cuniculus]; mitochondrion (part of alpha-ketoglutarate dehydrogenase complex) [Rattus norvegicus, Oryctolagus cuniculus]
Source tissue: brain [Rattus norvegicus]; heart [Rattus norvegicus]; liver [Rattus norvegicus, Oryctolagus cuniculus]
pH optimum: 6.5 (enzyme assay at) [Rattus norvegicus, Oryctolagus cuniculus]
Temperature optimum: 37 °C (enzyme assay at) [Rattus norvegicus, Oryctolagus cuniculus]

Zaror-Behrens, G.; Mavrides, C. Further studies on 2-oxoglutarate:glyoxylate carboligase activity in Tetrahymena pyriformis (1976), Int. J. Biochem., 7, 111-116.
Organisms: Tetrahymena pyriformis
Natural substrates and products: 2-oxoglutarate + glyoxylate -> ? (hypothesized 2-oxoglutarate regeneration cycle)
Substrates and products: 2-oxoglutarate -> ? + CO2 (identical with 2-oxoglutarate decarboxylase); 2-oxoglutarate + glyoxylate -> 2-hydroxy-3-oxohexandioate + CO2
Cofactors: thiamine diphosphate
Localisation: mitochondrion

Zaror-Behrens, G.; Mavrides, C. Demonstration of 2-oxoglutarate:glyoxylate carboligase activity in Tetrahymena pyriformis (1973), Can. J. Biochem., 51, 1505-1508.
Organisms: Tetrahymena pyriformis
Substrates and products: 2-oxoglutarate + glyoxylate -> 2-hydroxy-3-oxohexandioate + CO2 (product: i. e. 2-hydroxy-3-oxoadipic acid); 2-oxoglutarate + glyoxylate -> 2-hydroxy-3-oxohexandioate + CO2 (product: further spontaneous decarboxylation in the presence of acid)
Cofactors: thiamine diphosphate
Metals and ions: Mg2+; Mn2+ (substitutes for Mg2+)
Inhibitors (-): EDTA
Specific activity: 0.128 µmol/min/mg (maximum, cell-cycle-dependent)
Localisation: mitochondrion
pH optimum: 7 (enzyme assay at)
Temperature optimum: 30 °C (enzyme assay at)

Yamasaki, H.; Moriyama, T. Purification, general properties and two other catalytic activities of alpha-ketoglutarate:glyoxylate carboligase of Mycobacterium phlei (1971), Biochim. Biophys. Acta, 242, 637-647.
Organisms: Mycolicibacterium phlei
Reaction and mechanism: 2-oxoglutarate + glyoxylate = 2-hydroxy-3-oxoadipate + CO2 (mechanism)
Substrates and products: 2-oxoglutarate -> ? + CO2; 2-oxoglutarate + acetaldehyde -> 5-hydroxy-4-oxohexanoate + CO2; 2-oxoglutarate + glyoxylate -> 2-hydroxy-3-oxohexandioate + CO2 (product: further spontaneous decarboxylation in the presence of acid)
Cofactors: thiamine diphosphate
Metals and ions: Mg2+ (31% activation at 1 mM); Mn2+ (175% activation at 1 mM)
Inhibitors (-): EDTA (93% inhibition at 1 mM); iodoacetic acid (83% inhibition at 3.3 mM); p-chloromercuriphenylsulfonic acid (complete inhibition at 1 mM); Zn2+ (97% inhibition at 1 mM)
KM: 2 mM for 2-oxoglutarate; 3.2 mM for glyoxylate
Specific activity: 2.21 µmol/min/mg
pH optimum: 6.3; 6.5 (enzyme assay at)
Temperature optimum: 37 °C (enzyme assay at)

Schlossberg, M.A.; Bloom, R.J.; Richert, D.A.; Westerfeld, W.W. Carboligase activity of alpha-ketoglutarate dehydrogenase (1970), Biochemistry, 9, 1148-1153.
Organisms: Bos taurus, Rattus norvegicus
Protein: bovine [Bos taurus]; rat [Rattus norvegicus]
Substrates and products: 2-oxoglutarate -> ? + CO2 (decarboxylation) [Bos taurus]; 2-oxoglutarate + acetaldehyde -> 5-hydroxy-4-oxohexanoate + CO2 [Bos taurus]; 2-oxoglutarate + glyoxylate -> 2-hydroxy-3-oxohexandioate + CO2 [Rattus norvegicus]; 2-oxoglutarate + glyoxylate -> 2-hydroxy-3-oxohexandioate + CO2 (product: also 2,3-dihydroxy-4-ketopimelic acid) [Bos taurus]
Cofactors: thiamine diphosphate [Rattus norvegicus, Bos taurus]
Specific activity: 0.8 µmol/min/mg [Bos taurus]
Source tissue: brain [Rattus norvegicus, Bos taurus]; heart [Bos taurus]; heart (distribution in rat tissues) [Rattus norvegicus]; kidney [Rattus norvegicus, Bos taurus]; liver [Rattus norvegicus, Bos taurus]; muscle [Bos taurus]
pH optimum: 7.1 (enzyme assay at) [Bos taurus]
Temperature optimum: 37 °C (enzyme assay at) [Rattus norvegicus, Bos taurus]

Schlossberg, M.A.; Richert, D.A.; Bloom, R.J.; Westerfeld, W.W. Isolation and identification of 5-hydroxy-4-ketovaleric acid as a product of alpha-ketoglutarate:glyoxylate carboligase (1968), Biochemistry, 7, 333-337.
Organisms: Bos taurus
Protein: bovine
Substrates and products: 2-oxoglutarate + glyoxylate -> 2-hydroxy-3-oxohexandioate + CO2 (product: i. e. 2-hydroxy-3-oxoadipic acid); 2-oxoglutarate + glyoxylate -> 2-hydroxy-3-oxohexandioate + CO2 (product: further decarboxylation leads to 5-hydroxy-4-ketovaleric acid)
Cofactors: thiamine diphosphate
Source tissue: heart
pH optimum: 7.1 (enzyme assay at)
Temperature optimum: 37 °C (enzyme assay at)

Steward, P.R.; Quale, J.R. The synergistic decarboxylation of glyoxylate and 2-oxoglutarate by an enzyme system from pig-liver mitochondria (1967), Biochem. J., 102, 885-897.
Organisms: Sus scrofa
Protein: pig
Reaction and mechanism: 2-oxoglutarate + glyoxylate = 2-hydroxy-3-oxoadipate + CO2 (various alternative mechanisms proposed)
Substrates and products: 2-oxoglutarate + glyoxylate -> 2-hydroxy-3-oxohexandioate + CO2
Cofactors: thiamine diphosphate
Metals and ions: Cl- (stimulates)
Activators (+): Avidin; mercaptoethanol (stimulates); sucrose (stimulates)
Inhibitors (-): EDTA (complete inhibition at 10 mM); N-ethylmaleimide (74% inhibition at 0.01 mM)
KM: 3.6 mM for glyoxylate; 16 mM for 2-oxoglutarate
Specific activity: 85 µmol/min/mg
Localisation: mitochondrion
Source tissue: liver
pH optimum: 7
pH range: 6-7.5
Stability: mercaptoethanol stabilises; Mg2+ stabilises; sucrose stabilises
Storage: -20°C, potassium phosphate buffer, pH 7.0, 5 days
Oxidation stability: access of air destabilises
Purification: partial

Rattan, V.; Thind, S.K.; Jethi, R.J.; Sidhu, H.; Nath, R. Oxalate metabolism in magnesium-deficient rats (1993), Magnes. Res., 6, 127-133.
Organisms: Rattus norvegicus
Protein: rat
Substrates and products: 2-oxoglutarate + glyoxylate -> 2-hydroxy-3-oxohexandioate + CO2
Cofactors: thiamine diphosphate
Metals and ions: Mg2+ (Mg2+-deficient food leads to 27-35% loss of activity in vivo)
Source tissue: kidney; liver
pH optimum: 6.5 (enzyme assay at)
Temperature optimum: 37 °C (enzyme assay at)
Application: medicine (deficiency leads to hyperoxaluria, relative decrease in liver biomass)

Yamasaki, H.; Mariyama, T. alpha-Ketoglutarate:glyoxylate carboligase activity in Escherichia coli (1970), Biochem. Biophys. Res. Commun., 39, 790-795.
Organisms: Escherichia coli
Substrates and products: 2-oxoglutarate + glyoxylate -> 2-hydroxy-3-oxohexandioate + CO2
Cofactors: thiamine diphosphate
Metals and ions: Mg2+
Activators (+): perchloric acid

Sidhu, H.; Gupta, R.; Thind, S.K.; Nath, R. Oxalate metabolism in thiamine-deficient rats (1987), Ann. Nutr. Metab., 31, 354-361.
Organisms: Rattus norvegicus
Protein: rat
Substrates and products: 2-oxoglutarate + glyoxylate -> 2-hydroxy-3-oxohexandioate + CO2
Cofactors: thiamine diphosphate (deficiency may lead to hyperoxaluria and glyoxylate excretion)
Specific activity: thiamine deficiency decreases specific activity
Localisation: mitochondrion
Source tissue: kidney; liver
Application: medicine (involved in renal stone formation, decreased activity due to thiamine deficiency may increase oxalate excretion by 35%)

Prather, C.W.; Sisler, E.C. Glycine and glyoxylate decarboxylation in Nicotiana rustica roots (1972), Phytochemistry, 11, 1637-1647.
Organisms: Nicotiana rustica
Protein: tobacco
Natural substrates and products: 2-oxoglutarate + glyoxylate -> ? (possible 1-carbon source for nicotine synthesis)
Substrates and products: 2-oxoglutarate + glyoxylate -> 2-hydroxy-3-oxohexandioate + CO2
Cofactors: thiamine diphosphate
Metals and ions: Mg2+; Mn2+
Localisation: mitochondrion
Source tissue: root
pH optimum: 7
Thermal stability: 47 °C (50% loss of activity after 3 min)

Bats, R.; Rofe, A.M.; Conyers, R.A.J. Investigations into the effect of glyoxylate decarboxylation and transamination on oxalate formation in rat (1991), Nephron, 57, 460-469.
Organisms: Rattus norvegicus
Protein: rat
Natural substrates and products: 2-oxoglutarate + glyoxylate -> ? (important as diversion of glyoxylate from oxalate formation)
Substrates and products: 2-oxoglutarate + glyoxylate -> 2-hydroxy-3-oxohexandioate + CO2
Cofactors: thiamine diphosphate
KM: 1.8 mM for 2-oxoglutarate; 6.8 mM for glyoxylate
Specific activity: 4.1 µmol/min/mg
Localisation: mitochondrion (part of alpha-ketoglutarate dehydrogenase complex)
pH optimum: 7 (enzyme assay at)
Temperature optimum: 37 °C (enzyme assay at)
Storage: -20°C, potassium phosphate buffer, pH 7.1, 10% glycerol, 1 mM dithiothreitol, at least several days

Dills, W.L., Jr.; Chen, P.; Baillargeon, B.M.; Westgate, C.L. High pressure liquid chromatographic study of the glyoxalate:2-ketoglutarate carboligase reaction (1999), Biochem. Arch., 15, 279-284.
Organisms: Bos taurus
Protein: commercial preparation
Substrates and products: 2-oxoglutarate + glyoxylate -> 2-hydroxy-3-oxoadipate + CO2
Specific activity: assay method using high pressure liquid chromatography
Source tissue: heart

de Carvalho, L.P.; Zhao, H.; Dickinson, C.E.; Arango, N.M.; Lima, C.D.; Fischer, S.M.; Ouerfelli, O.; Nathan, C.; Rhee, K.Y. Activity-based metabolomic profiling of enzymatic function: identification of Rv1248c as a mycobacterial 2-hydroxy-3-oxoadipate synthase (2010), Chem. Biol., 17, 323-332.
Organisms: Mycobacterium tuberculosis, Mycobacterium tuberculosis H37Rv
Protein: kgd (P9WIS5) (protein is originally annotated as the alpha-ketoglutarate (alpha-KG) decarboxylase (E1) component of alpha-KG dehydrogenase complex. The physiological activity of Rv1248c as that of a carboligase established by activity-based metabolomic profiling) [Mycobacterium tuberculosis, Mycobacterium tuberculosis H37Rv]
Natural substrates and products: catalyzing C-C bond formation between the activated aldehyde formed after decarboxylation of alpha-ketoglutarate and the carbonyl of a second substrate, glyoxylate (GLX), to yield 2-hydroxy-3-oxoadipate (HOA) [Mycobacterium tuberculosis, Mycobacterium tuberculosis H37Rv]; Rv1248c catalyzes C-C bond formation between the activated aldehyde of alpha-ketoglutarate and the carbonyl of glyoxylate to yield 2-hydroxy-3-oxoadipate (HOA), which decomposes to 5-hydroxylevulinate [Mycobacterium tuberculosis, Mycobacterium tuberculosis H37Rv]
Substrates and products: 2-oxoglutarate + glyoxylate -> 2-hydroxy-3-oxoadipate + CO2 [Mycobacterium tuberculosis, Mycobacterium tuberculosis H37Rv]; enzyme catalyzes consumption of 2-oxoglutarate in a mycobacterial small molecule extract with matched production of 5-hydroxylevulinate (HLA) in a reaction predicted to require glyoxylate [Mycobacterium tuberculosis, Mycobacterium tuberculosis H37Rv]
Cofactors: thiamine diphosphate (strictly dependent on) [Mycobacterium tuberculosis]
Metals and ions: Mg2+ (strictly dependent on) [Mycobacterium tuberculosis]
Names used: 2-hydroxy-3-oxoadipate synthase [Mycobacterium tuberculosis]; carboligase [Mycobacterium tuberculosis]; HOA synthase [Mycobacterium tuberculosis]; Rv1248c [Mycobacterium tuberculosis]

Zhao, H.; de Carvalho, L.P.; Nathan, C.; Ouerfelli, O. A protecting group-free synthesis of deazathiamine: a step toward inhibitor design (2010), Bioorg. Med. Chem. Lett., 20, 6472-6474.
Organisms: Mycobacterium tuberculosis
Inhibitors (-): deazathiamine; deazathiamine diphosphate (binds 32fold more tightly to the enzyme than thiamine diphosphate)
IC50: 0.0067 mM for deazathiamine diphosphate (pH not specified in the publication, temperature not specified in the publication); 0.144 mM for deazathiamine (pH not specified in the publication, temperature not specified in the publication)

Balakrishnan, A.; Jordan, F.; Nathan, C.F. Influence of allosteric regulators on individual steps in the reaction catalyzed by Mycobacterium tuberculosis 2-hydroxy-3-oxoadipate synthase (2013), J. Biol. Chem., 288, 21688-21702.
Organisms: Mycobacterium tuberculosis, Mycobacterium tuberculosis H37Rv
Natural substrates and products: 2-oxoglutarate + glyoxylate -> 2-hydroxy-3-oxoadipate + CO2 [Mycobacterium tuberculosis, Mycobacterium tuberculosis H37Rv]
Cofactors: thiamine diphosphate [Mycobacterium tuberculosis]
Metals and ions: Mg2+ (required) [Mycobacterium tuberculosis]
Inhibitors (-): GarA protein (non-competitive inhibition) [Mycobacterium tuberculosis]; glyoxylate [Mycobacterium tuberculosis]
Ki: 1.36 mM for GarA protein (at pH 6.5 and 37°C) [Mycobacterium tuberculosis]; 53.1 mM for glyoxylate (at pH 6.5 and 37°C) [Mycobacterium tuberculosis]
KM: 0.84 mM for 2-oxoglutarate (at pH 6.5 and 37°C) [Mycobacterium tuberculosis]; 3.2 mM for glyoxylate (at pH 6.5 and 37°C) [Mycobacterium tuberculosis]
kcat: 4.25 s-1 for 2-oxoglutarate (at pH 6.5 and 37°C) [Mycobacterium tuberculosis]; 5.29 s-1 for glyoxylate (at pH 6.5 and 37°C) [Mycobacterium tuberculosis]
kcat/KM: 1653 mM-1 s-1 for glyoxylate (at pH 6.5 and 37°C) [Mycobacterium tuberculosis]; 5060 mM-1 s-1 for 2-oxoglutarate (at pH 6.5 and 37°C) [Mycobacterium tuberculosis]
pH optimum: 6.5 [Mycobacterium tuberculosis]
Cloning: expressed in Escherichia coli BL21(DE3) CodonPlus-RILP cells [Mycobacterium tuberculosis]
Purification: ammonium sulfate precipitation, Q Sepharose column chromatography, Mono Q column chromatography, and Sephacryl S-100 gel filtration [Mycobacterium tuberculosis]
Names used: (R)-HOA synthase [Mycobacterium tuberculosis]; HOA synthase [Mycobacterium tuberculosis]; HOAS [Mycobacterium tuberculosis]

Patel, H.; Shim, D.; Farinas, E.; Jordan, F. Investigation of the donor and acceptor range for chiral carboligation catalyzed by the E1 component of the 2-oxoglutarate dehydrogenase complex (2013), J. Mol. Catal. B, 98, 42-45.
Organisms: Escherichia coli
Protein: sucA (P0AFG3) (2-oxoglutarate dehydrogenase E1 component)
Substrates and products: 2-oxoglutarate + ethyl glyoxylate -> (R)-6-ethoxy-5-hydroxy-4,6-dioxohexanoic acid + CO2 (product: 81% enantiomeric excess); 2-oxoglutarate + glyoxylate -> (R)-2-hydroxy-3-oxoadipate + CO2 (product: 90% enantiomeric excess); 2-oxoglutarate + methylglyoxal -> (R)-5-hydroxy-4,6-dioxoheptanoic acid + CO2 (product: 83% enantiomeric excess); 2-oxoisovalerate + ethyl glyoxylate -> (S)-ethyl 2-hydroxy-4-methyl-3-oxopentanoic acid + CO2 (product: 81% enantiomeric excess); 2-oxoisovalerate + glyoxylate -> (S)-2-hydroxy-4-methyl-3-oxopentanoic acid + CO2 (product: 67% enantiomeric excess); 2-oxoisovalerate + methylglyoxal -> (S)-3-hydroxy-5-methylhexane-2,4-dione + CO2 (product: more than 90% enantiomeric excess); 2-oxovalerate + ethyl glyoxylate -> (S)-ethyl 2-hydroxy-3-oxohexanoic acid + CO2 (product: 52% enantiomeric excess); 2-oxovalerate + glyoxylate -> (S)-2-hydroxy-3-oxohexanoic acid + CO2 (product: 96% enantiomeric excess); 2-oxovalerate + methylglyoxal -> (S)-3-hydroxyheptane-2,4-dione + CO2 (product: 81% enantiomeric excess)
Application: synthesis (application of the E1 component of the Escherichia coli 2-oxoglutarate dehydrogenase multienzyme complex in the synthesis of chiral ompounds with multiple functional groups in good yield and high enantiomeric excess, by varying both the donor substrate (different 2-oxo acids) and the acceptor substrate (glyoxylate, ethyl glyoxylate and methyl glyoxal). The enzyme can accept 2-oxovalerate and 2-oxoisovalerate in addition to its natural substrate 2-oxoglutarate, and the tested acceptors are also acceptable in the carboligation reaction)

Maksymiuk, C.; Ioerger, T.; Balakrishnan, A.; Bryk, R.; Rhee, K.; Sacchettini, J.; Nathan, C. Comparison of transposon and deletion mutants in Mycobacterium tuberculosis The case of rv1248c, encoding 2-hydroxy-3-oxoadipate synthase (2015), Tuberculosis, 95, 689-694 .
Organisms: Mycobacterium tuberculosis, Mycobacterium tuberculosis CDC1551, Mycobacterium tuberculosis H37Rv
Natural substrates and products: 2-oxoglutarate + glyoxylate -> 2-hydroxy-3-oxoadipate + CO2 [Mycobacterium tuberculosis, Mycobacterium tuberculosis CDC1551, Mycobacterium tuberculosis H37Rv]
Cofactors: thiamine diphosphate (dependent on) [Mycobacterium tuberculosis]
Function: malfunction (enzyme deletion severely attenuates Mycobacterium tuberculosis in vivo) [Mycobacterium tuberculosis]
Names used: HOAS [Mycobacterium tuberculosis]; Rv1248c [Mycobacterium tuberculosis]